cis-(homo)3aconitate (cpd15883) in ModelSEED biochemistry

formula C9H9O6, charge -3, mass 213.0; SMILES O=C([O-])/C=C(/CCCCC(=O)[O-])C(=O)[O-]; InChIKey NGULBISQWGMRGK-WAYWQWQTSA-K

Synonyms: (1Z)-hex-1-ene-1,2,6-tricarboxylate; (Z)-1,2,6-hex-1-enetricarboxylate(3-); (Z)-1,2,6-hex-1-enetricarboxylic acid; (Z)-trihomoaconitate(3-); cis-trihomoaconitate; cis-(Homo)3-aconitate; cis-(homo)3aconitate(3-)

KEGG C20582; MetaCyc CPD-319; ChEBI 72712; BiGG h3acon_C

Formed in:
- (R)-(homo)3citrate <=> H2O + cis-(homo)3aconitate (rxn10596, EC 4.2.1.114)
Consumed in:
- H2O + cis-(homo)3aconitate <=> (-)threo-iso(homo)3citrate (rxn10469, EC 4.2.1.114)